Organism: Escherichia coli K-12
EC: 4.3.2.2
Copies in the complex: 4

Function
Involved in N6-(1,2-dicarboxyethyl)AMP AMP-lyase (fumarate-forming) activity. N(6)-(1,2-dicarboxyethyl)AMP = fumarate + AMP.

Reactions catalysed
Adenylsuccinic acid => Fumaric acid + Adenosine monophosphate

Enzyme or complex: adenylosuccinate lyase 2 (Adenylosuccinate lyase, purB, UniProt P0AB89)